Regulon: SmoR regulon
Organism: Jannaschia sp. CCS1
Source: RegPrecise 3
Regulator type: Transcription factor
Size: 7 genes in 2 operons
Method: comparative genomics reconstruction; positions are relative to the first gene's start codon
Biological process: Sorbitol utilization; Mannitol utilization
Effector: Sorbitol
Regulator family: LacI
Regulator locus tag: Jann_2901
Regulog: SmoR - Rhodobacterales

Regulated operons:
- smoE-smoF-smoG-smoK-smoS-mtlK. Site: AAATTTACGCGCGTAAAGTT at -89 (score 6.4). Genes: smoE (Jann_2902): Various polyols ABC transporter, substrate-binding protein; smoF (Jann_2903): Various polyols ABC transporter, inner membrane component 1; smoG (Jann_2904): ABC sorbitol/mannitol transporter, inner membrane component 2; smoK (Jann_2905): Various polyols ABC transporter, ATP-binding component; smoS (Jann_2906): Sorbitol dehydrogenase (EC 1.1.1.14); mtlK (Jann_2907): Mannitol dehydrogenase (EC 1.1.1.67).
- smoR. Site: ATCTTTACGCGCGAAAAGAT at -85 (score 5.7). Genes: smoR (Jann_2901): Transcriptional regulator for sorbitol and mannitol utilization, LacI family.
